Enzyme: ABC-type molybdate transporter
EC 7.3.2.5
Class: Translocases > Catalysing the translocation of inorganic anions and their chelates > Linked to the hydrolysis of a nucleoside triphosphate
Systematic name: ATP phosphohydrolase (ABC-type, molybdate-importing)
Also called: molybdate ABC transporter; molybdate-transporting ATPase

[Reaction]
ATP + H2O + molybdate-[molybdate-binding protein][side 1] = ADP + phosphate + molybdate[side 2] + [molybdate-binding protein][side 1]

[Substrates]
ATP; H2O; molybdate-[molybdate-binding protein][side 1]

[Products]
ADP; phosphate; molybdate[side 2]; [molybdate-binding protein][side 1]

[Comment]
An ATP-binding cassette (ABC) type transporter, characterized by the presence of two similar ATP-binding domains/proteins and two integral membrane domains/proteins. The enzyme, found in bacteria, interacts with an extracytoplasmic substrate binding protein and mediates the high-affinity import of molybdate and tungstate. Does not undergo phosphorylation during the transport process.

[Orthologs]
molybdate transport system ATP-binding protein (modC, K02017): E. coli modC
molybdate/tungstate transport system ATP-binding protein (wtpC, K15497)

[History]
EC 7.3.2.5 created 2000 as EC 3.6.3.29, transferred 2018 to EC 7.3.2.5

[References]
Kuan G et al. Phylogenetic analyses of the ATP-binding constituents of bacterial extracytoplasmic receptor-dependent ABC-type nutrient uptake permeases. Res Microbiol 146:271-8 (1995) PMID:7569321
Grunden AM and Shanmugam KT. Molybdate transport and regulation in bacteria. Arch Microbiol 168:345-54 (1997) PMID:9325422
Saier MH Jr. Molecular phylogeny as a basis for the classification of transport proteins from bacteria, archaea and eukarya. Adv Microb Physiol 40:81-136 (1998) PMID:9889977
Griffiths JK and Sansom CE. In: The Transporter Factsbook. San Diego: Academic Press; 1998.
